Pathway: dUMP biosynthesis
Organism: Chlamydia trachomatis serovar A (strain ATCC VR-571B / DSM 19440 / HAR-13)

Class: Pyrimidine metabolism

Sub-pathway: dUMP from dCTP (dUTP route)
Step 1 of 2: dCTP deaminase, gene dcd (CTA_0042), UniProt Q3KMY3, EC 3.5.4.13
  dCTP + H2O + H(+) = dUTP + NH4(+) [RHEA:22680]
  Function: Catalyzes the deamination of dCTP to dUTP.
  Evidence for the pathway: by sequence model
Step 2 of 2: Deoxyuridine 5'-triphosphate nucleotidohydrolase, gene dut (CTA_0314), UniProt Q3KM70, EC 3.6.1.23
  dUTP + H2O = dUMP + diphosphate + H(+) [RHEA:10248]
  Cofactors: Mg(2+)
  Evidence for the pathway: by sequence model
